Compound: (1S,2S,4S)-Dihydrocarveol
KEGG compound C11413
Also called: (+)-Dihydrocarveol

## Properties
- Formula: C10H18O
- Exact mass: 154.1358
- Mol weight: 154.25

## Reactions
- (1S,2S,4S)-Dihydrocarveol + NAD+ <=> (1S,4S)-Dihydrocarvone + NADH + H+ (R06383, EC 1.1.1.296)

## Pathways
- Limonene and pinene degradation (map00903)

## Classification
- Lipids > PR  Prenol lipids > PR01 Isoprenoids > PR0102 C10 isoprenoids (monoterpenes) > PR010209 Menthane monoterpenoids
- Phytochemical compounds > Terpenoids > Monoterpenoids (C10) > Cyclic monoterpenes

## Cross-references
- PubChem: 13587
- ChEBI: 50235
- LIPIDMAPS: LMPR0102090038
- J-GLOBAL: J259.613J
